DUOX2: innate immunity interactions
Curated in InnateDB. Organism: Homo sapiens.

- RELA physically associates with DUOX2 promoter (physical association; DUOX2 DNA). chromatin immunoprecipitation assay, epithelial cell of pancreas, pancreatic adenocarcinoma cell line, PMID 23296709